Pathway: UMP biosynthesis via de novo pathway
Organism: Deinococcus geothermalis (strain DSM 11300 / CIP 105573 / AG-3a)

Class: Pyrimidine metabolism

Sub-pathway: (S)-dihydroorotate from bicarbonate
Step 1 of 3: Carbamoyl phosphate synthase small chain, gene carA (Dgeo_2060), UniProt Q1IWN0, EC 6.3.5.5
  hydrogencarbonate + L-glutamine + 2 ATP + H2O = carbamoyl phosphate + L-glutamate + 2 ADP + phosphate + 2 H(+) [RHEA:18633]
  L-glutamine + H2O = L-glutamate + NH4(+) [RHEA:15889]
  Evidence for the pathway: by sequence model
Step 1 of 3: Carbamoyl phosphate synthase large chain, gene carB (Dgeo_2070), UniProt Q1IWM0, EC 6.3.4.16, 6.3.5.5
  hydrogencarbonate + L-glutamine + 2 ATP + H2O = carbamoyl phosphate + L-glutamate + 2 ADP + phosphate + 2 H(+) [RHEA:18633]
  hydrogencarbonate + NH4(+) + 2 ATP = carbamoyl phosphate + 2 ADP + phosphate + 2 H(+) [RHEA:18029]
  Cofactors: Mg(2+), Mn(2+)
  Evidence for the pathway: by sequence model
Step 2 of 3: Aspartate carbamoyltransferase catalytic subunit, gene pyrB (Dgeo_0503), UniProt Q1J129, EC 2.1.3.2
  carbamoyl phosphate + L-aspartate = N-carbamoyl-L-aspartate + phosphate + H(+) [RHEA:20013]
  Function: Catalyzes the condensation of carbamoyl phosphate and aspartate to form carbamoyl aspartate and inorganic phosphate, the committed step in the de novo pyrimidine nucleotide biosynthesis pathway.
  Evidence for the pathway: by sequence model

Sub-pathway: orotate from (S)-dihydroorotate (quinone route)
Step 1 of 1: Dihydroorotate dehydrogenase (quinone), gene pyrD (Dgeo_0500), UniProt Q1J132, EC 1.3.5.2
  (S)-dihydroorotate + a quinone = orotate + a quinol [RHEA:30187]
  Cofactors: FMN
  Location: Cell membrane; Peripheral membrane protein
  Evidence for the pathway: by sequence model
